Organism: Arabidopsis thaliana
Source: PlantGSEA

Genes (37):
- PCAP1 (plasma-membrane associated cation-binding protein 1)
- NPQ1 (non-photochemical quenching 1)
- AT3G45420 (Concanavalin A-like lectin protein kinase family protein)
- AT5G40450 (A-kinase anchor-like protein)
- AT5G04120 (Phosphoglycerate mutase family protein)
- DRT111 (D111/G-patch domain-containing protein)
- MAP65-1 (microtubule-associated proteins 65-1)
- AT3G10040 (sequence-specific DNA binding transcription factor)
- AT1G48530 (proteasome inhibitor-like protein)
- GPAT5 (glycerol-3-phosphate acyltransferase 5)
- AT3G44790 (TRAF-like family protein)
- AT2G25150 (HXXXD-type acyl-transferase family protein)
- BGAL11 (beta-galactosidase 11)
- CYP81F4 (cytochrome P450, family 81, subfamily F, polypeptide 4)
- CENP-C (centromere protein C)
- AT2G32580 (transmembrane protein, putative (DUF1068))
- AT3G48760 (DHHC-type zinc finger family protein)
- AT3G55310 (NAD(P)-binding Rossmann-fold superfamily protein)
- AT5G47210 (Hyaluronan / mRNA binding family)
- PELPK1 (hydroxyproline-rich glycoprotein family protein)
- AT1G62480 (Vacuolar calcium-binding protein-like protein)
- CBF4 (C-repeat-binding factor 4)
- AT4G29770 (target of trans acting-siR480/255 protein)
- AT5G54560 (hypothetical protein (DUF295))
- SYD (P-loop containing nucleoside triphosphate hydrolases superfamily protein)
- AT5G44260 (Zinc finger C-x8-C-x5-C-x3-H type family protein)
- AT1G10650 (SBP (S-ribonuclease binding protein) family protein)
- ALB3 (63 kDa inner membrane family protein)
- ERD14 (Dehydrin family protein)
- AT4G27190 (NB-ARC domain-containing disease resistance protein)
- HIS1-3 (histone H1-3)
- AT4G21240 (F-box and associated interaction domains-containing protein)
- CRU3 (cruciferin 3)
- AT1G09310 (plant/protein (Protein of unknown function, DUF538))
- CBF1 (C-repeat/DRE binding factor 1)
- HSP17.6A (heat shock protein 17.6A)
- AT5G44580 (uncharacterized protein)

Downregulated genes by 40min_Fold Change in auxin_trend207 (Table S2 PubmedID:14648238)

Set: PUFKY_40MIN_AUXIN_TREND207_DN
To increase our understanding of the mode of action of auxin, we analyzed auxin-induced changes in the Arabidopsis transcriptome with microarrays representing 20,426 Arabidopsis genes. Treatment of etiolated seedlings with low concentrations of the auxin, indole-3-acetic acid (IAA), decreased the expression levels of 23 genes, whereas it increased the expression levels of 47 genes within 20 min. After 40 min, the directional trend in genomic change was predominantly an increase in gene expression. Among the most rapidly induced changes are those in genes encoding transcription factors. Promoter regions of transiently induced genes contained DNA motifs that bind auxin response (ARFat) and silence element binding factors whereas genes induced by IAA during the entire experimental period contained MYC and ARFat DNA motifs at higher frequencies. Six structurally diverse auxins were analyzed to determine genes that are unique to a specific auxin, as well as a common set of genes that are rapidly regulated by all tested auxins, thus enabling the identification of shared DNA motifs. In addition to ARFat, analysis of promoter regions of genes induced by all six auxins revealed the presence of an abscisic-acid-responsive DC3 promoter-binding factor and low temperature responsive elements suggesting a possible role for abscisic acid in modulating auxin-induced responses
Authors: Liming Lai and Xijin Ge
Collection: Literature
